# MOCO_RNA_motif regulon

Organism: Pasteurella multocida subsp. multocida str. Pm70
Source: RegPrecise 3
Regulator type: RNA regulatory element
Size: 4 genes in 1 operons
Method: comparative genomics reconstruction; positions are relative to the first gene's start codon

Regulated operons:
Operon moaA-moaC-moaD-moaE
  Element: CATTATCGCATAACT... at -139 (score 79.4)
  moaA (PM0625): Molybdenum cofactor biosynthesis protein MoaA
  moaC (PM0624): Molybdenum cofactor biosynthesis protein MoaC
  moaD (PM0623): Molybdenum cofactor biosynthesis protein MoaD
  moaE (PM0622): Molybdenum cofactor biosynthesis protein MoaE

Biological process: Molybdopterin biosynthesis; Molybdenum homeostasis
Effector: Molybdenum
Regulator family: RF01055
Regulog: MOCO_RNA_motif - Pasteurellales
